Working model depicting the function of the two chloroplast proteins in plant drought resistance
Two Chloroplast Proteins Negatively Regulate Plant Drought Resistance Through Separate Pathways. Yechun Hong, et al. Plant Physiol. 2020 Feb;182(2):1007-1021. PMC6997674, F7

A working model depicting the function of the two chloroplast proteins in plant drought resistance. Drought stress promotes the biosynthesis of ABA and activates the ABA signaling pathway. In addition to phosphorylating the plasma membrane-bound NADPH oxidase RbohF and promoting the production of H2O2, OST1 can also interact and phosphorylate the chloroplast protein PPD5, which negatively regulates ROS and ABA accumulation under drought stress conditions. This negative regulation may involve a competition for OST1 between PPD5 and other OST1 substrate proteins. Another chloroplast protein, THF1, modulates H2O2 accumulation and plant drought resistance in an OST1-independent manner.
